Relations of Homo sapiens ELOVL5 in Recon X, through Pathway Commons
The pairs below are inferred automatically from reactions and complexes. Any citations are for those, not for the pair itself.

ELOVL5 catalyses a step that follows the step catalysed by ACAA2 [PMID 6361812, 8132483, 14598172, 20195903, 20490924]; ACADM [PMID 6361812, 8132483, 14598172, 20195903, 20490924]; ACSM1 [PMID 3297476, 6361812, 8132483, 11470804, 14598172]; BBOX1 [PMID 6361812, 8132483, 9753662, 14598172]; CPT1A [PMID 44, 3955080, 6361812, 7551818, 7977144, 8132483 and 31 more]; CPT1B [PMID 44, 3955080, 6361812, 7551818, 7977144, 8132483 and 31 more]; CPT1C [PMID 44, 3955080, 6361812, 7551818, 7977144, 8132483 and 31 more]; CPT2 [PMID 44, 3955080, 6361812, 7551818, 7977144, 8132483 and 31 more]; ECHS1 [PMID 6361812, 8132483, 14598172, 20195903, 20490924]; HADH [PMID 6361812, 8132483, 14598172, 20195903, 20490924]; IDH1 [PMID 1735445, 1988962, 2355017, 6361812, 7892212, 8132483 and 1 more]; IDH2 [PMID 1735445, 1988962, 2355017, 6361812, 7892212, 8132483 and 1 more]; SLC22A5 [PMID 6361812, 8132483, 9933568, 12827517, 12883891, 14598172]; SLC25A20 [PMID 6361812, 8132483, 14598172].
ELOVL5 catalyses a step that precedes the step catalysed by CPT1A [PMID 6361812, 8132483, 9691089, 10970790, 14598172, 18175080 and 1 more]; CPT1B [PMID 6361812, 8132483, 9344464, 10970790, 14598172, 18175080 and 1 more]; CPT1C [PMID 6361812, 8132483, 10970790, 14598172, 18175080, 20591710]; CPT2 [PMID 1528846, 6361812, 8132483, 10970790, 14598172, 18175080 and 1 more]; CRAT [PMID 3759988, 6361812, 8132483, 11257506, 14598172]; SLC25A20 [PMID 6361812, 8132483, 14598172]; SPR [PMID 1735445, 1988962, 2355017, 6361812, 7892212, 8132483 and 1 more].
ELOVL5 controls transport of the chemical (R)-carnitine [PMID 6361812, 8132483, 14598172]; butyryl-CoA(4-) [PMID 6361812, 8132483, 14598172].